2,3-bisphosphoglycerate-dependent phosphoglycerate mutase
KEGG ortholog K01834
Symbol: PGAM, gpmA
EC: 5.4.2.11

## Reactions catalysed
  2-Phospho-D-glycerate <=> 3-Phospho-D-glycerate (R01518)

## Pathways
  Glycolysis / Gluconeogenesis (map00010)
  Glycine, serine and threonine metabolism (map00260)
  Methane metabolism (map00680)
  Metabolic pathways (map01100)
  Biosynthesis of secondary metabolites (map01110)
  Microbial metabolism in diverse environments (map01120)
  Carbon metabolism (map01200)
  Biosynthesis of amino acids (map01230)
  Glucagon signaling pathway (map04922)
  Central carbon metabolism in cancer (map05230)

## Modules
  Glycolysis (Embden-Meyerhof pathway), glucose => pyruvate (M00001)
  Glycolysis, core module involving three-carbon compounds (M00002)
  Gluconeogenesis, oxaloacetate => fructose-6P (M00003)

## Diseases
  Glycogen storage disease (H00069)
  Muscle glycogen storage disease (H01762)
  Glycogen storage disease type X (H01951)

## Functional classification
  KEGG Orthology (KO) > Brite Hierarchies > Protein families: genetic information processing > Membrane trafficking
  KEGG Orthology (KO) > Brite Hierarchies > Protein families: signaling and cellular processes > Exosome
  Enzymes > 5. Isomerases > 5.4  Intramolecular transferases > 5.4.2  Phosphotransferases (phosphomutases) > 5.4.2.11  phosphoglycerate mutase (2,3-diphosphoglycerate-dependent)
  Membrane trafficking > Autophagy > Chaperone mediated autophagy (CMA) > Selective cargos
  Exosome > Exosomal proteins > Exosomal proteins of bladder cancer cells
  Exosome > Exosomal proteins > Exosomal proteins of melanoma cells

## Genes in model organisms
  Homo sapiens (human): PGAM4, PGAM1, PGAM2
  Mus musculus (house mouse): Pgam1, Pgam2
  Drosophila melanogaster (fruit fly): Pglym78, Pglym87, CG7059
  Saccharomyces cerevisiae (budding yeast): GPM2, GPM1, GPM3
  Arabidopsis thaliana (thale cress): AT1G22170, PGM
  Escherichia coli K-12 MG1655: gpmA
  Rattus norvegicus (rat): Pgam1, Pgam2
  Danio rerio (zebrafish): pgam1a, pgam1b, pgam2
  Schizosaccharomyces pombe (fission yeast): gpm1
  Oryza sativa japonica (Japanese rice): 4330747
  Mycobacterium tuberculosis H37Rv: gpm1

## Cross-references
  COG: COG0588
  GO: 0004619

## References
  Fraser HI et al. The two analogous phosphoglycerate mutases of Escherichia coli. FEBS Lett 455:344-8 (1999) doi:10.1016/S0014-5793(99)00910-2
  White MF and Fothergill-Gilmore LA. Sequence of the gene encoding phosphoglycerate mutase from Saccharomyces cerevisiae. FEBS Lett 229:383-7 (1988) PMID:2831102
